Reaction: PMF [side 1] + Leucyl-Tryptophan [side 1] = PMF [side 2] + Leucyl-Tryptophan [side 2]
Mass and charge balanced. Transport between compartments.
Compounds:
- PMF (MNXM01; mnx:PMF), H, charge 1, SMILES [H+]
- Leucyl-Tryptophan (MNXM744770; biggM:leutrp), C17H23N3O3, charge 0, SMILES CC(C)C[C@@H](N)C(=O)N[C@@H](CC1=CNC2=C1C=CC=C2)C(=O)O

The same reaction in each source database:
- BiGG: H+ [cytosol] + Leucyl-Tryptophan [cytosol] = H+ [extracellular] + Leucyl-Tryptophan [extracellular]
- VMH: h [extracellular] + Leucyl-Tryptophan [extracellular] => h [cytosol] + Leucyl-Tryptophan [cytosol]

Names: Transport of LeuTrp, Extracellular

Source identifiers: BiGG LEUTRPt, VMH LEUTRPt
MetaNetX MNXR159179
